# ABCB11-CHMP5 complex

Organism: Homo sapiens
Source: CORUM
Cell line: liver
Purification: coimmunoprecipitation; confocal microscopy
Reference: PMID 33750401

Subunits (2):
- CHMP5 (charged multivesicular body protein 5): Charged multivesicular body protein 5
- ABCB11 (ATP binding cassette subfamily B member 11): Bile salt export pump

Synonyms: BSEP-CHMP5 complex
Functions: bile acid transmembrane transporter activity; ABC-type bile acid transporter activity; bile acid and bile salt transport
